Amino sugar and nucleotide sugar metabolism in Sungouiella intermedia
Subsystem of sintGEM, a genome-scale metabolic model of Sungouiella intermedia. It holds 21 reactions and 20 genes.

reaction | equation | compartment | EC | gene rule | PMID
r_0458: galactokinase | ATP + D-galactose -> ADP + alpha-D-galactose 1-phosphate + H+ | cytoplasm | 2.7.1.6 | YBR020W or YBR020W | -
r_0459: galactose-1-phosphate uridylyltransferase | alpha-D-galactose 1-phosphate + H+ + UTP <-> diphosphate + UDP-D-galactose | cytoplasm | 2.7.7.12 | YBR018C | -
r_1070: UDPglucose 4-epimerase | UDP-D-glucose <-> UDP-D-galactose | cytoplasm | 5.1.3.2, 5.1.3.3 | YBR019C or YBR019C | -
r_1071: UDPglucose--hexose-1-phosphate uridylyltransferase | alpha-D-galactose 1-phosphate + UDP-D-glucose <-> D-glucose 1-phosphate + UDP-D-galactose | cytoplasm | 2.7.7.12 | YBR018C | -
r_0888: phosphoglucomutase | D-glucose 6-phosphate <-> D-glucose 1-phosphate | cytoplasm | 5.4.2.2 | YKL127W | 18042468, 8119301
r_1084: UTP-glucose-1-phosphate uridylyltransferase | D-glucose 1-phosphate + H+ + UTP <-> diphosphate + UDP-D-glucose | cytoplasm | 2.7.7.9 | YKL035W | 7588797
r_0533: hexokinase (D-fructose:ATP) | ATP + D-fructose -> ADP + D-fructose 6-phosphate + H+ | cytoplasm | 2.7.1.1 | YLR446W or YGL253W | -
r_0467: glucose-6-phosphate isomerase | D-glucose 6-phosphate <-> D-fructose 6-phosphate | cytoplasm | 5.3.1.9 | YBR196C | 8435847
r_0477: glutamine-fructose-6-phosphate transaminase | D-fructose 6-phosphate + L-glutamine -> alpha-D-glucosamine 6-phosphate + L-glutamate | cytoplasm | 2.6.1.16 | YKL104C | 2656689
r_0760: N-acetylglucosamine-6-phosphate synthase | acetyl-CoA + alpha-D-glucosamine 6-phosphate <-> CoA + H+ + N-acetyl-D-glucosamine 6-phosphate | cytoplasm | 2.3.1.4 | YFL017C | 9867860
r_0882: phosphoacetylglucosamine mutase | N-acetyl-D-glucosamine 6-phosphate <-> N-acetyl-alpha-D-glucosamine 1-phosphate | cytoplasm | 5.4.2.3 | YEL058W | 8174553
r_1069: UDP-N-acetylglucosamine diphosphorylase | H+ + N-acetyl-alpha-D-glucosamine 1-phosphate + UTP <-> diphosphate + UDP-N-acetyl-alpha-D-glucosamine | cytoplasm | 2.7.7.23 | YDL103C | 16408321
r_0272: chitin synthase | UDP-N-acetyl-alpha-D-glucosamine -> chitin + H+ + UDP | cytoplasm | 2.4.1.16 | YNL192W or YBR023C or YNL192W or YNL192W | 16408321
r_0271: chitin deacetylase | chitin [cytoplasm] + H2O [cytoplasm] -> acetate [cytoplasm] + chitosan [cell envelope] + H+ [cytoplasm] | several | 3.5.1.41 | YLR308W | -
r_0890: phosphoglucosamine mutase | alpha-D-glucosamine 1-phosphate <-> alpha-D-glucosamine 6-phosphate | cytoplasm | 5.4.2.3 | YEL058W | 8174553
r_0723: mannose-6-phosphate isomerase | D-mannose 6-phosphate <-> D-fructose 6-phosphate | cytoplasm | 5.3.1.8 | YER003C | -
r_0534: hexokinase (D-glucose:ATP) | ATP + D-glucose -> ADP + D-glucose 6-phosphate + H+ | cytoplasm | 2.7.1.1, 2.7.1.2 | YLR446W or YDR516C or YGL253W | 6394965
r_0535: hexokinase (D-mannose:ATP) | ATP + D-mannose -> ADP + D-mannose 6-phosphate + H+ | cytoplasm | 2.7.1.1 | YLR446W or YGL253W | -
r_0902: phosphomannomutase | D-mannose 1-phosphate <-> D-mannose 6-phosphate | cytoplasm | 5.4.2.8 | YFL045C | -
r_0722: mannose-1-phosphate guanylyltransferase | D-mannose 1-phosphate + GTP + H+ -> diphosphate + GDP-alpha-D-mannose | cytoplasm | 2.7.7.13 | YDL055C | -
r_0907: phosphopentomutase | alpha-D-ribose 1-phosphate(2-) <-> ribose-5-phosphate | cytoplasm | 5.4.2.2, 5.4.2.7 | YKL127W or YMR278W | -